Candidate Homo sapiens genes, from OCR of the figure and alias matching: PINK1, OPTN, BNIP3, FUNDC1

Caption: Mitophagy in cardiomyocytes—Parkin-dependent and Parkin-independent mechanisms. Mitophagy in cardiomyocytes involves both Parkin-dependent and Parkin-independent pathways for clearing damaged mitochondria. In the Parkin-dependent pathway, PINK1 accumulates on depolarized mitochondria, recruiting Parkin, which ubiquitinates mitochondrial proteins. These proteins are recognized by autophagy receptors (e.g., p62, NDP52, OPTN), which then bind to LC3 on the autophagosome for degradation in lysosomes. In the Parkin-independent pathway, damaged mitochondria are cleared via Mitochondrial-Derived Vesicles (MDVs) and receptor-mediated mitophagy. BNIP3, Nix (BNIP3L), and FUNDC1 recruit LC3, facilitating autophagic degradation. Additionally, cardiolipin externalization marks damaged mitochondria for clearance by directly interacting with LC3. Furthermore, mitochondrial fission through Drp1 action enables Rab9-mediated mitophagy. MDVs bud off from mitochondria and can translocate and fuse with lysosomes to execute mitophagy
Paper: Transmitophagy in the heart: An overview of molecular mechanisms and implications for pathophysiology. Joshua Kramer, et al. Acta Pharm Sin B. 2026 Jan;16(1). PMC12828082, F1
Pathway figure: Mitophagy in cardiomyocytes—Parkin-dependent and Parkin-independent mechanisms
